MNXR205630: reaction in the MetaNetX namespace

Reaction: trichloroacetate (MNXM3108) + NADPH (MNXM738702) = dichloroacetate (MNXM5126) + NADP(+) (MNXM5) + H2O2 (MNXM732620) + chloride (MNXM735978)
Not balanced or not checked.
Compounds:
- trichloroacetate (MNXM3108; chebi:27455), C2Cl3O2, charge -1, SMILES O=C([O-])C(Cl)(Cl)Cl
- NADPH (MNXM738702; chebi:57783), C21H26N7O17P3, charge -4, SMILES NC(=O)C1=CN([C@@H]2O[C@H](COP(=O)([O-])OP(=O)([O-])OC[C@H]3O[C@@H](N4C=NC5=C4N=CN=C5N)[C@H](OP(=O)([O-])[O-])[C@@H]3O)[C@@H](O)[C@H]2O)C=CC1
- dichloroacetate (MNXM5126; chebi:28240), C2HCl2O2, charge -1, SMILES O=C([O-])C(Cl)Cl
- NADP(+) (MNXM5; chebi:58349), C21H25N7O17P3, charge -3, SMILES NC(=O)C1=CC=C[N+]([C@@H]2O[C@H](COP(=O)([O-])OP(=O)([O-])OC[C@H]3O[C@@H](N4C=NC5=C4N=CN=C5N)[C@H](OP(=O)([O-])[O-])[C@@H]3O)[C@@H](O)[C@H]2O)=C1
- H2O2 (MNXM732620; chebi:16240), H2O2, charge 0, SMILES [H]OO[H]
- chloride (MNXM735978; chebi:17996), Cl, charge -1, SMILES [Cl-]

The same reaction in each source database:
- VMH HMR_7037: h + Nicotinamide adenine dinucleotide phosphate - reduced + Trichloroacetic acid => Hydrogen peroxide + Nicotinamide adenine dinucleotide phosphate + Hydrochloric Acid + Dichloroacetate
